soyasapogenol glucuronosyltransferase
Rhea reaction RHEA:31483

Enzyme classification: EC 2.4.1.262, soyasapogenol glucuronosyltransferase
Equation: soyasapogenol E + UDP-alpha-D-glucuronate = soyasapogenol E 3-O-beta-D-glucuronate + UDP + H(+)
Left side:
- soyasapogenol E: CHEBI:62444; formula C30H48O3, charge 0; SMILES CC1(C)CC(=O)[C@]2(C)CC[C@]3(C)C(=CC[C@@H]4[C@@]5(C)CC[C@H](O)[C@](C)(CO)[C@@H]5CC[C@]43C)[C@@H]2C1
- UDP-alpha-D-glucuronate [UDP-α-D-glucuronate(3−)]: CHEBI:58052; formula C15H19N2O18P2, charge -3; SMILES O=C([O-])[C@H]1O[C@H](OP(=O)([O-])OP(=O)([O-])OC[C@H]2O[C@@H](n3ccc(=O)[nH]c3=O)[C@H](O)[C@@H]2O)[C@H](O)[C@@H](O)[C@@H]1O
Right side:
- soyasapogenol E 3-O-beta-D-glucuronate [soyasapogenol E 3-O-β-glucuronate]: CHEBI:62446; formula C36H55O9, charge -1; SMILES CC1(C)CC(=O)[C@]2(C)CC[C@]3(C)C(=CC[C@@H]4[C@@]5(C)CC[C@H](O[C@@H]6O[C@H](C(=O)[O-])[C@@H](O)[C@H](O)[C@H]6O)[C@](C)(CO)[C@@H]5CC[C@]43C)[C@@H]2C1
- UDP [UDP(3−)]: CHEBI:58223; formula C9H11N2O12P2, charge -3; SMILES O=c1ccn([C@@H]2O[C@H](COP(=O)([O-])OP(=O)([O-])[O-])[C@@H](O)[C@H]2O)c(=O)[nH]1
- H(+) [hydron]: CHEBI:15378; formula H, charge 1; SMILES [H+]
Reaction SMILES (left to right): [H][C@]12C/C=C3/[C@]4([H])CC(C)(C)CC(=O)[C@]4(C)CC[C@@]3(C)[C@]1(C)CC[C@]1([H])[C@]2(C)CC[C@H](O)[C@]1(C)CO.O=C1C=CN([C@@H]2O[C@H](COP(=O)([O-])OP(=O)([O-])O[C@H]3O[C@H](C(=O)[O-])[C@@H](O)[C@H](O)[C@H]3O)[C@@H](O)[C@H]2O)C(=O)N1>>[H][C@]12C/C=C3/[C@]4([H])CC(C)(C)CC(=O)[C@]4(C)CC[C@@]3(C)[C@]1(C)CC[C@]1([H])[C@]2(C)CC[C@H](O[C@@H]2O[C@H](C(=O)[O-])[C@@H](O)[C@H](O)[C@H]2O)[C@]1(C)CO.O=C1C=CN([C@@H]2O[C@H](COP(=O)([O-])OP(=O)([O-])[O-])[C@@H](O)[C@H]2O)C(=O)N1.[H+]
Status: approved, chemically balanced.
Gene Ontology function: GO:0015020 glucuronosyltransferase activity
Cross-references: MetaCyc RXN-14287
Specific form of: alcohol glucuronate acceptor + UDP-alpha-D-glucuronate = a beta-D-glucuronoside + UDP + H(+) (RHEA:63692)

Literature: PMID:12172845
